Fatty Acid Biosynthesis
Source: PathBank, through Pathway Commons. Organism: Homo sapiens.
Genes (2): ACACA, FASN
Small molecules (33): (2E)-hexenoic acid; (2E)-oct-2-enoic acid; (E)-hexadec-2-enoic acid; (R)-3-Hydroxydecanoic acid; (R)-3-Hydroxyhexanoic acid; (R)-3-hydroxylauric acid; (R)-3-hydroxyoctanoic acid; (R)-3-hydroxypalmitic acid; (R)-3-hydroxytetradecanoic acid; 3-hydroxybutyric acid; 3-oxodecanoic acid; 3-oxohexanoic acid; 3-oxolauric acid; 3-oxooctanoic acid; 3-oxopalmitic acid; 3-oxotetradecanoic acid; Coenzyme A; acetic acid; acetoacetic acid; acetyl-CoA; butyric acid; crotonic acid; decanoic acid; dodecanoic acid; hexadecanoic acid; hexanoic acid; malonic acid; malonyl-CoA; octanoic acid; tetradecanoic acid; trans-2-decenoic acid; trans-2-dodecenoic acid; trans-2-tetradecenoic acid
The pairs below are inferred automatically from reactions and complexes. Any citations are for those, not for the pair itself.

Relations between its molecules:
- ACACA catalyses a step that precedes the step catalysed by FASN [PMID 2669958, 7567999, 7732023, 9099716, 10677481, 11756679 and 11 more].
- Each of acetoacetic acid, acetic acid, malonyl-CoA, (R)-3-Hydroxydecanoic acid, (R)-3-Hydroxyhexanoic acid, 3-oxolauric acid, 3-hydroxybutyric acid, 3-oxohexanoic acid, octanoic acid, tetradecanoic acid, butyric acid, hexanoic acid, malonic acid, dodecanoic acid, decanoic acid, (R)-3-hydroxyoctanoic acid, 3-oxodecanoic acid, trans-2-dodecenoic acid, 3-oxopalmitic acid, (E)-hexadec-2-enoic acid, 3-oxotetradecanoic acid, trans-2-tetradecenoic acid, (R)-3-hydroxypalmitic acid, crotonic acid, (R)-3-hydroxytetradecanoic acid, (R)-3-hydroxylauric acid, 3-oxooctanoic acid, trans-2-decenoic acid, (2E)-oct-2-enoic acid, (2E)-hexenoic acid is consumed under control of FASN.
- acetyl-CoA is consumed under control of ACACA, FASN.
- acetoacetic acid is used to produce 3-hydroxybutyric acid.
- acetyl-CoA is used to produce Coenzyme A, acetic acid, malonyl-CoA.
- acetic acid is used to produce acetoacetic acid.
- malonyl-CoA is used to produce Coenzyme A, malonic acid.
- (R)-3-Hydroxydecanoic acid is used to produce trans-2-decenoic acid.
- (R)-3-Hydroxyhexanoic acid is used to produce (2E)-hexenoic acid.
- 3-oxolauric acid is used to produce (R)-3-hydroxylauric acid.
- 3-hydroxybutyric acid is used to produce crotonic acid.
- 3-oxohexanoic acid is used to produce (R)-3-Hydroxyhexanoic acid.
- octanoic acid is used to produce 3-oxodecanoic acid.
- tetradecanoic acid is used to produce 3-oxopalmitic acid.
- butyric acid is used to produce 3-oxohexanoic acid.
- hexanoic acid is used to produce 3-oxooctanoic acid.
- malonic acid is used to produce 3-oxodecanoic acid, 3-oxohexanoic acid, 3-oxolauric acid, 3-oxooctanoic acid, 3-oxopalmitic acid, 3-oxotetradecanoic acid, acetoacetic acid.
- dodecanoic acid is used to produce 3-oxotetradecanoic acid.
- decanoic acid is used to produce 3-oxolauric acid.
- (R)-3-hydroxyoctanoic acid is used to produce (2E)-oct-2-enoic acid.
- 3-oxodecanoic acid is used to produce (R)-3-Hydroxydecanoic acid.
- trans-2-dodecenoic acid is used to produce dodecanoic acid.
- 3-oxopalmitic acid is used to produce (R)-3-hydroxypalmitic acid.
- (E)-hexadec-2-enoic acid is used to produce hexadecanoic acid.
- 3-oxotetradecanoic acid is used to produce (R)-3-hydroxytetradecanoic acid.
- trans-2-tetradecenoic acid is used to produce tetradecanoic acid.
- (R)-3-hydroxypalmitic acid is used to produce (E)-hexadec-2-enoic acid.
- crotonic acid is used to produce butyric acid.
- (R)-3-hydroxytetradecanoic acid is used to produce trans-2-tetradecenoic acid.
- (R)-3-hydroxylauric acid is used to produce trans-2-dodecenoic acid.
- 3-oxooctanoic acid is used to produce (R)-3-hydroxyoctanoic acid.
- trans-2-decenoic acid is used to produce decanoic acid.
- (2E)-oct-2-enoic acid is used to produce octanoic acid.
- (2E)-hexenoic acid is used to produce hexanoic acid.
- ACACA controls production of malonyl-CoA.
- FASN controls production of (2E)-hexenoic acid, (2E)-oct-2-enoic acid, (E)-hexadec-2-enoic acid, (R)-3-Hydroxydecanoic acid, (R)-3-Hydroxyhexanoic acid, (R)-3-hydroxylauric acid, (R)-3-hydroxyoctanoic acid, (R)-3-hydroxypalmitic acid, (R)-3-hydroxytetradecanoic acid, 3-hydroxybutyric acid, 3-oxodecanoic acid, 3-oxohexanoic acid, 3-oxolauric acid, 3-oxooctanoic acid, 3-oxopalmitic acid, 3-oxotetradecanoic acid, Coenzyme A, acetic acid, acetoacetic acid, butyric acid, crotonic acid, decanoic acid, dodecanoic acid, hexanoic acid, malonic acid, octanoic acid, tetradecanoic acid, trans-2-decenoic acid, trans-2-dodecenoic acid, trans-2-tetradecenoic acid; hexadecanoic acid [PMID 2669958, 11756679, 12689621, 15507492].
- Each of acetic acid, octanoic acid, tetradecanoic acid, butyric acid, hexanoic acid reacts with malonic acid.
- malonic acid reacts with decanoic acid, dodecanoic acid.